Reaction: [heparosan](n) (MNXM1088794) = [acharan](n) (MNXM1088795)
Not balanced or not checked.
Compounds:
- [heparosan](n) (MNXM1088794; rheaP:11266)
- [acharan](n) (MNXM1088795; rheaP:11267)

The same reaction in each source database:
- Rhea: [heparosan](n) = [acharan](n)

Names: heparosan-glucuronate 5-epimerase
EC numbers: 5.1.3.36 (heparosan-glucuronate 5-epimerase)
Source identifiers: Rhea 45568
MetaNetX MNXR168700
